Operon: yjcC
Species: Escherichia coli K-12 MG1655
Database: RegulonDB 14.5
Location: 4275471-4277057, forward strand
Promoter sequences: the transcription start is the capital letter

Genes in order:
1. pdeC (b4061): cyclic di-GMP phosphodiesterase PdeC

Transcription units:
- pdeC, from promoter yjcCp (sigma38), start -53 from pdeC, sequence atttcaaatcaggcaaaagtgctatttataccgtaagatttatctaaagacgtcggtaccCagggttttcaccttgcaatg. Weak evidence.
